Candidate Homo sapiens genes, from OCR of the figure and alias matching: SMO, AASDHPPT, EGFR

Caption: Generation of a dual labeled A1::Smo::GFP reporter construct. (A) A 12-aa A1 tag was added to the extracellular N terminus of human Smo, whereas GFP was fused to the intracellular C terminus. (B) AcpS enzyme transfers a fluorophore to the serine in the A1 tag (marked as red in A) through a Ppant group in the CoA-fluorophore substrate, thereby labeling A1::Smo::GFP with a specific fluorophore.
Paper: Selective translocation of intracellular Smoothened to the primary cilium in response to Hedgehog pathway modulation. Yu Wang, et al. Proc Natl Acad Sci U S A. 2009 Feb 24;106(8):2623-2628. PMC2650314, Fig. 1
Pathway figure: Generation of a dual labeled A1::Smo::GFP reporter construct
